BioModels BIOMD0000000723: Weis2014 - Data driven Mammalian Cell Cycle Model

Organism: Homo sapiens
Publication: PMID 24824602, doi:10.1371/journal.pone.0097130
Annotated as: NCIT:C38794, GO:0007049

This a model from the article:
A Data-Driven, Mathematical Model of Mammalian Cell Cycle Regulation.
Michael C. Weis, Jayant Avva, James W. Jacobberger, Sree N. Sreenath PLoS ONE 2014 May 13: 9(5): e97130 24824602 ,
Abstract:
Progression of a cell through the division cycle is tightly controlled at different steps to ensure the integrity of genome replication and partitioning to daughter cells. From published experimental evidence, we propose a molecular mechanism for control of the cell division cycle in Caulobacter crescentus. The mechanism, which is based on the synthesis and degradation of three ‘‘master regulator’’ proteins (CtrA, GcrA, and DnaA), is converted into a quantitative model, in order to study the temporal dynamics of these and other cell cycle proteins. The model accounts for important details of the physiology, biochemistry, and genetics of cell cycle control in stalked C. crescentus cell. It reproduces protein time courses in wild-type cells, mimics correctly the phenotypes of many mutant strains, and predicts the phenotypes of currently uncharacterized mutants. Since many of the proteins involved in regulating the cell cycle of C. crescentus are conserved among many genera of a-proteobacteria, the proposed mechanism may be applicable to other species of importance in agriculture and medicine.

Compartments: cell (size 1) NCIT:C12958

Species
- ERG: initial 0; UniProt P11308 ERG
- DRG: initial 0; UniProt P11308 ERG
- ppRB: initial 14.0801; UniProt P06400 RB1
- E2F: initial 0.716055
- pE2F: initial 1.38854
- Rb: initial 0.1071; UniProt P06400 RB1
- E2FRB: initial 0.27627; GO:0035189
- pE2FRB: initial 0.53642; UniProt P06400 RB1
- actCycD: initial 0; UniProt P30279 CCND2; UniProt P24385 CCND1
- TriD: initial 0; UniProt P30279 CCND2
- actCycACdk1: initial 0.00380173; UniProt P20248 CCNA2; UniProt P06493 CDK1
- actCycACdk2: initial 0.0429697; UniProt P20248 CCNA2; UniProt P24941 CDK2
- actCycB: initial 0.01; UniProt Q8WWL7 CCNB3
- actCycE: initial 0.045866; UniProt P24864 CCNE1; UniProt O96020 CCNE2
- cycA: initial 0.067925; UniProt P20248 CCNA2
- cycB: initial 2.3652; UniProt Q8WWL7 CCNB3
- cycE: initial 0.072513; UniProt O96020 CCNE2; UniProt P24864 CCNE1
- CKI: initial 0.601834; UniProt P46527 CDKN1B
- Cdh1: initial 0.99736; UniProt P12830 CDH1
- preMPF: initial 2.35521; UniProt P20248 CCNA2; UniProt P06493 CDK1; UniProt P14635 CCNB1
- TriA: initial 0.0211544; UniProt P20248 CCNA2
- APCP: initial 0.81078; PR:000026433; GO:0005680
- Cdc20A: initial 0.2727; UniProt Q12834 CDC20
- Cdc20T: initial 0.27315; UniProt Q12834 CDC20
- mass: initial 1; NCIT:C43246

Reactions
1. ERG synthesis: (nothing) => ERG
   modifier: DRG (lowers the rate)
   rate = cell * function_for_ERG(k15, DRG, J15)
2. ERG degradation: ERG => (nothing)
   rate = cell * k16 * ERG
3. DRG synthesis through ERG: (nothing) => DRG
   modifier: ERG (raises the rate)
   rate = cell * function_1k_1m(k17p, ERG)
4. DRG synthesis: (nothing) => DRG
   rate = cell * function_for_DRG(k17, DRG, J17)
5. DRG degradation: DRG => (nothing)
   rate = cell * k18 * DRG
6. E2FRB complex dissociation: E2FRB => ppRB + E2F
   rate = cell * Constant_flux__irreversible(v29)
7. E2FRB complex dissociation 2: pE2FRB => ppRB + pE2F
   rate = cell * Constant_flux__irreversible(v30)
8. double phosphorylation of Rb: Rb => ppRB
   rate = cell * Constant_flux__irreversible(v43)
9. dephosphorylation of Rb: ppRB => Rb
   rate = cell * Constant_flux__irreversible(v44)
10. E2FRB complex dissociation 3: E2FRB => E2F + Rb
   rate = cell * Constant_flux__irreversible(v45)
11. dephosphorylation of E2F: pE2F => E2F
   rate = cell * Constant_flux__irreversible(v47)
12. E2f phosphorylation: E2F => pE2F
   rate = cell * Constant_flux__irreversible(v46)
13. E2FRB complex formation: E2F + Rb => E2FRB
   rate = cell * Constant_flux__irreversible(v48)
14. E2F synthesis: (nothing) => E2F
   modifiers: mass (raises the rate), E2F
   rate = cell * function_1k_2m(ke2f, mass, E2F)
15. E2F degradation through Cdc20: E2F => (nothing)
   modifiers: E2F, Cdc20A (raises the rate)
   rate = cell * function_1k_2m(kde2fcdc20, E2F, Cdc20A)
16. E2F degradation through Cdh1: E2F => (nothing)
   modifiers: Cdh1 (raises the rate), E2F
   rate = cell * function_1k_2m(kde2fcdh1, Cdh1, E2F)
17. phosphorylated E2FRB complex dissociation: pE2FRB => pE2F + Rb
   rate = cell * Constant_flux__irreversible(v49)
18. phosphorylated E2FRB complex formation: pE2F + Rb => pE2FRB
   rate = cell * Constant_flux__irreversible(v50)
19. pE2F degradation through Cdc20: pE2F => (nothing)
   modifiers: pE2F, Cdc20A (raises the rate)
   rate = cell * function_1k_2m(kde2fcdc20, pE2F, Cdc20A)
20. pE2F degradation through Cdh1: pE2F => (nothing)
   modifiers: pE2F, Cdh1 (raises the rate)
   rate = cell * function_1k_2m(kde2fcdh1, pE2F, Cdh1)
21. E2FRB dephosphorylation: pE2FRB => E2FRB
   rate = cell * Constant_flux__irreversible(v51)
22. E2FRB phosphorylation: E2FRB => pE2FRB
   rate = cell * Constant_flux__irreversible(v52)
23. active cyclin D synthesis: (nothing) => actCycD
   modifier: DRG (raises the rate)
   rate = cell * function_1k_1m(k9, DRG)
24. cyclin D activation 1: TriD => actCycD
   modifier: TriD
   rate = cell * function_1k_1m(Vdi, TriD)
25. cyclin D activation 2: TriD => actCycD
   modifier: TriD
   rate = cell * function_1k_1m(k24r, TriD)
26. active cyclin D inactivation: actCycD => TriD
   modifier: actCycD
   rate = cell * function_2k_1m(k24, actCycD, freeCK1)
27. active cyclin D degradation: actCycD => (nothing)
   rate = cell * k10 * actCycD
28. inactive cyclin D degradation: TriD => (nothing)
   rate = cell * k10 * TriD
29. actCycACdk1 formation 1: (nothing) => actCycACdk1
   modifiers: E2F (raises the rate), mass (raises the rate)
   rate = cell * function_for_actCycACdk1(a1frac, ksap, ksapp, E2F, ksappp, TFAB, mass)
30. actCycACdk1 formation 2: (nothing) => actCycACdk1
   modifier: TriA (raises the rate)
   rate = cell * function_2k_1m(a1frac, TriA, Vdi)
31. actCycACdk1 formation 3: (nothing) => actCycACdk1
   modifier: TriA (raises the rate)
   rate = cell * function_2k_1m(a1frac, TriA, kdia)
32. actCycACdk1 degradation 1: actCycACdk1 => (nothing)
   rate = cell * Vda * actCycACdk1
33. actCycACdk1 degradation 2: actCycACdk1 => (nothing)
   modifier: actCycACdk1
   rate = cell * function_2k_1m(kasa, actCycACdk1, freeCK1)
34. actCycACdk2 formation 1: (nothing) => actCycACdk2
   modifiers: E2F (raises the rate), mass (raises the rate)
   rate = cell * function_for_actCycACdk2_1(a1frac, ksap, ksapp, E2F, ksappp, TFAB, mass)
35. actCycACdk2 formation 2: (nothing) => actCycACdk2
   modifier: TriA (raises the rate)
   rate = cell * function_for_actCycACdk2_2(a1frac, Vdi, kdia, TriA)
36. actCycACdk2 degradation 1: actCycACdk2 => (nothing)
   rate = cell * Vda * actCycACdk2
37. actCycACdk2 degradation 2: actCycACdk2 => (nothing)
   modifier: actCycACdk2
   rate = cell * function_2k_1m(kasa, actCycACdk2, freeCK1)
38. cyclinB synthesis: (nothing) => actCycB + cycB
   modifier: mass (raises the rate)
   rate = cell * function_2k_1m(Vsb, mass, k2)
   with k2 = 2
39. active cyclin B synthesis: (nothing) => actCycB
   modifier: cycB (raises the rate)
   rate = cell * function_1k_1m(V25, cycB)
40. active cyclinB degradation 1: actCycB => (nothing)
   rate = cell * V25 * actCycB
41. active cyclinB degradation 2: actCycB => (nothing)
   rate = cell * Vdb * actCycB
42. active cyclinB degradation 3: actCycB => (nothing)
   rate = cell * Vwee * actCycB
43. cyclinE synthesis 1: (nothing) => actCycE + cycE
   modifier: mass (raises the rate)
   rate = cell * function_2k_1m(ksep, mass, k2)
   with k2 = 2
44. cyclinE synthesis 2: (nothing) => actCycE + cycE
   modifiers: E2F (raises the rate), mass (raises the rate)
   rate = cell * function_2k_2m(ksepp, E2F, mass, k2)
   with k2 = 2
45. active cyclin E synthesis 1: (nothing) => actCycE
   rate = cell * function_for_2k(Vdi, TriE)
46. active cyclin E synthesis 2: (nothing) => actCycE
   rate = cell * function_for_2k(kdie, TriE)
47. active cyclin E degradation 1: actCycE => (nothing)
   rate = cell * Vde * actCycE
48. active cyclin E degradation 2: actCycE => (nothing)
   modifier: actCycE
   rate = cell * function_2k_1m(kase, actCycE, freeCK1)
49. cyclinA synthesis: (nothing) => cycA
   modifiers: E2F (raises the rate), mass (raises the rate)
   rate = cell * function_for_actCycACdk1(k0, ksap, ksapp, E2F, ksappp, TFAB, mass)
   with k0 = 1
50. cyclinA degradation: cycA => (nothing)
   rate = cell * Vda * cycA
51. cyclinB degradation: cycB => (nothing)
   rate = cell * Vdb * cycB
52. cyclinE degradation: cycE => (nothing)
   rate = cell * Vde * cycE
53. CKI synthesis: (nothing) => CKI
   rate = cell * Constant_flux__irreversible(Vsi)
54. CKI degradation: CKI => (nothing)
   rate = cell * Vdi * CKI
55. Cdh1 synthesis: (nothing) => Cdh1
   modifier: Cdc20A
   rate = cell * function_for_Cdh1_1(kah1p, kah1pp, Cdc20A, Cdh1, Jah1)
56. Cdh1 degradation: Cdh1 => (nothing)
   modifiers: actCycACdk1 (raises the rate), actCycACdk2 (raises the rate), actCycB (raises the rate)
   rate = cell * function_for_cdh1_2(kih1pp, actCycACdk1, actCycACdk2, kih1ppp, actCycB, Cdh1, Jih1)
57. preMPF synthesis: (nothing) => preMPF
   modifier: cycB (raises the rate)
   rate = cell * function_1k_1m(Vwee, cycB)
58. preMPF degradation 1: preMPF => (nothing)
   rate = cell * Vwee * preMPF
59. preMPF degradation 2: preMPF => (nothing)
   rate = cell * V25 * preMPF
60. preMPF degradation 3: preMPF => (nothing)
   rate = cell * Vdb * preMPF
61. TriA synthesis: (nothing) => TriA
   modifier: cycA
   rate = cell * function_2k_1m(kasa, cycA, freeCK1)
62. TriA degradation 1: TriA => (nothing)
   modifier: TriA
   rate = cell * function_2k_1m(kasa, TriA, freeCK1)
63. TriA degradation 2: TriA => (nothing)
   rate = cell * kdia * TriA
64. TriA degradation 3: TriA => (nothing)
   rate = cell * Vda * TriA
65. TriA degradation 4: TriA => (nothing)
   rate = cell * Vdi * TriA
66. APCP synthesis: (nothing) => APCP
   modifier: actCycB (raises the rate)
   rate = cell * function_for_APCP_1(kaAPC, actCycB, APCP, JaAPC)
67. APCP degradation: APCP => (nothing)
   rate = cell * Henri_Michaelis_Menten__irreversible(APCP, JiAPC, kiAPC)
68. active Cdc20 synthesis: (nothing) => Cdc20A
   modifiers: APCP (raises the rate), Cdc20T (raises the rate)
   rate = cell * function_for_Cdc20A(ka20, APCP, Cdc20T, Cdc20A, Ja20)
69. active Cdc20 degradation 1: Cdc20A => (nothing)
   rate = cell * Henri_Michaelis_Menten__irreversible(Cdc20A, Ji20, ki20)
70. active Cdc20 degradation 2: Cdc20A => (nothing)
   rate = cell * kd20 * Cdc20A
71. Cdc20T degradation 1: (nothing) => Cdc20T
   modifier: actCycB (raises the rate)
   rate = cell * function_for_Cdc20T(ka20, actCycB, J20, actCycB)
72. Cdc20T degradation 2: Cdc20T => (nothing)
   rate = cell * kd20 * Cdc20T
73. mass: (nothing) => mass
   modifier: mass
   rate = cell * function_1k_1m(u, mass)

Rules and equations
- v29 = E2FRB * K20 * ((actCycD + TriD) * LD + LA * (actCycACdk1 + actCycACdk2) + LB * actCycB + LE * actCycE)
- v30 = pE2FRB * K20 * (LD * (actCycD + TriD) + LA * (actCycACdk1 + actCycACdk2) + LB * actCycB + LE * actCycE)
- v43 = Rb * K20 * (LD * (actCycD + TriD) + LA * (actCycACdk1 + actCycACdk2) + LB * actCycB + LE * actCycE)
- v45 = K26R * E2FRB
- v46 = E2F * (K23a * (actCycACdk1 + actCycACdk2) + K23b * actCycB)
- v47 = K22 * pE2F
- v48 = K26 * E2F * Rb
- v49 = K26R * pE2FRB
- v50 = K26 * Rb * pE2F
- v51 = K22 * pE2FRB
- v52 = E2FRB * (K23a * (actCycACdk1 + actCycACdk2) + K23b * actCycB)
- Vatf = katfpp * (actCycACdk1 + actCycACdk2) + katfppp * actCycE + katfpppp * actCycD
- Vde = kdep + kdepp * actCycE + kdeppp * (actCycACdk1 + actCycACdk2) + kdepppp * actCycB
- Vda = kdap + kdapp * Cdc20A + kacdh1 * Cdh1
- TFAB = 2 * kafab * (actCycACdk1 + actCycACdk2) * Jifb / (kifb - kafab * (actCycACdk1 + actCycACdk2) + Jafb * kifb + kafab * (actCycACdk1 + actCycACdk2) * Jifb + sqrt((kifb - kafab * (actCycACdk1 + actCycACdk2) + Jafb * kifb + kafab * (actCycACdk1 + actCycACdk2) * Jifb)^2 - 4 * (kifb - kafab * (actCycACdk1 + actCycACdk2)) * Jifb * kafab * (actCycACdk1 + actCycACdk2)))
- Vsb = ksbp + ksbpp * TFAB + ksbppp * actCycB + ksbpppp * E2F
- Vsi = ksip
- Vdb = kdbp + kdbpp * Cdh1 + kdbppp * Cdc20A
- Wee1 = 2 * kaweep * Jiwee / (kiwee * (actCycACdk1 + actCycACdk2) + kiweeb * actCycB - kaweep + Jawee * (kiwee * (actCycACdk1 + actCycACdk2) + kiweeb * actCycB) + kaweep * Jiwee + sqrt((kiwee * (actCycACdk1 + actCycACdk2) + kiweeb * actCycB - kaweep + Jawee * (kiwee * (actCycACdk1 + actCycACdk2) + kiweeb * actCycB) + kaweep * Jiwee)^2 - 4 * (kiwee * (actCycACdk1 + actCycACdk2) + kiweeb * actCycB - kaweep) * kaweep * Jawee))
- Cdc25 = 2 * ka25 * actCycB * Ji25 / (ki25 - ka25 * actCycB + Ja25 * ki25 + Ji25 * ka25 * actCycB + sqrt((ki25 - ka25 * actCycB + Ja25 * ki25 + Ji25 * ka25 * actCycB)^2 - 4 * (ki25 - ka25 * actCycB) * Ja25 * ka25 * actCycB))
- Vwee = kweep + kweepp * Wee1
- Vdi = kdip + kdipp * (actCycACdk1 + actCycACdk2) + kdippp * actCycB + kdipppp * actCycE
- V25 = k25p + k25pp * Cdc25
- TriE = cycE - actCycE
- freeCK1 = CKI - TriA - TriE - TriD
- CdkCycBCK1 = cycB - actCycB - preMPF
- Cdk1PCycB = cycB - actCycB
- PP1A = PP1T / (K21 * (FE * (actCycACdk1 + actCycACdk2 + actCycE) + FB * actCycB + 1))
- v44 = ppRB * (K19a * (PP1T - PP1A) + K19 * PP1A)

Functions
- Constant_flux__irreversible(v) = v
- Henri_Michaelis_Menten__irreversible(substrate, Km, V) = V * substrate / (Km + substrate)
- function_for_ERG(k, M, J) = k / (1 + (M / J)^2)
- function_1k_1m(k, M) = k * M
- function_for_DRG(k, P, J) = k * (P / J)^2 / (1 + (P / J)^2)
- function_1k_2m(k, M1, M2) = k * M1 * M2
- function_2k_1m(k1, M, k2) = k1 * M * k2
- function_for_actCycACdk1(k0, k1, k2, M1, k3, M2, M3) = k0 * (k1 + k2 * M1 + k3 * M2) * M3 * 2
- function_for_actCycACdk2_1(k0, k1, k2, M1, k3, M2, M3) = (1 - k0) * (k1 + k2 * M1 + k3 * M2) * M3 * 2
- function_for_actCycACdk2_2(k0, k1, k2, M) = (1 - k0) * (k1 + k2) * M
- function_2k_2m(k1, M1, M2, k2) = k1 * M1 * M2 * k2
- function_for_2k(k1, k2) = k1 * k2
- function_for_Cdh1_1(k1, k2, M, P, k3) = (k1 + k2 * M) * (1 - P) / (k3 + 1 - P)
- function_for_cdh1_2(k1, M1, M2, k2, M3, S, k3) = (k1 * (M1 + M2) + k2 * M3) * S / (k3 + S)
- function_for_APCP_1(k1, M, P, k2) = k1 * M * (1 - P) / (k2 + 1 - P)
- function_for_Cdc20A(k1, M1, M2, P, k2) = k1 * M1 * (M2 - P) / (k2 + M2 - P)
- function_for_Cdc20T(k1, M1, k2, M2) = k1 * M1 / (k2 + M2)

Parameters
a1frac = 0.081283; FB = 2; FE = 25; J15 = 0.1; J17 = 0.3; J20 = 100; Ja20 = 0.005; Ja25 = 0.005; JaAPC = 0.01; Jafb = 0.01; Jah1 = 0.15; Jatf = 0.01
Jawee = 0.05; Jaweeb = 0.05; Ji20 = 0.005; Ji25 = 0.031623; JiAPC = 0.001; Jifb = 0.001; Jih1 = 0.01; Jitf = 0.01; Jiwee = 0.05; k10 = 88.175; k15 = 5.2905; k16 = 44.0875
k17 = 2645.25; k17p = 2.64525; k18 = 176.35; K19 = 35.27; K19a = 440.875; K20 = 176.35; K21 = 1; K22 = 3.527; K23a = 0.17635; K23b = 1.7635; k24 = 1763.5; k25p = 61.474
k25pp = 30516; K26 = 17635; K26R = 35.27; k9 = 45.851; ka20 = 292.669; ka25 = 8.85277; kaAPC = 2.33401; kacdh1 = 264.525; kafab = 0.296268; kah1p = 155.871; kah1pp = 176350; kasa = 19733.6
kase = 19733.6; katfpp = 58.7069; katfppp = 97.8072; katfpppp = 77.6393; kaweep = 13.8188; kd20 = 17.635; kdap = 0.516094; kdapp = 2645.25; kdbp = 0.853181; kdbpp = 176.35; kdbppp = 387.97; kde2fcdc20 = 881.75
kde2fcdh1 = 1.7635; kdep = 1.96101; kdepp = 1.97336; kdeppp = 176.35; kdepppp = 3527; kdia = 196.078; kdie = 196.078; kdip = 196.078; kdipp = 978.069; kdippp = 1960.84; kdipppp = 978.069; ke2f = 4.2324
ki20 = 17.635; ki25 = 35.27; kiAPC = 3.86226; kifb = 9.82746; kih1pp = 17635; kih1ppp = 1763.5; kitfp = 48.9618; kitfpp = 19.6084; kitfppp = 19.6084; kiwee = 0.145; ks20pp = 105.81; ksap = 16.7533
ksapp = 0.10581; ksappp = 20.2802; ksbp = 6.7013; ksbpp = 15.8715; ksbppp = 1.7635; ksbpppp = 0.617225; ksep = 1.56246; ksepp = 8.8175; ksip = 390.993; kweep = 234.831; kweepp = 17635; LA = 30
LB = 0.5; LD = 3.3; LE = 10; PP1T = 1; u = 0.693937; k24r = 176.35; kiweeb = 5